Organism: Saccharomyces cerevisiae S288C
Source: CYC2008 curated catalogue

Subunits:
1. NOC4
2. NOP14

Method: Affinity Capture-Western
References: PMID 12446671

Complex: Noc4p/Nop14p complex